# L-methionine:methylselenopyruvate aminotransferase
KEGG reaction R09373

Equation
Se-Methyl-L-selenocysteine + 4-Methylthio-2-oxobutanoic acid <=> Methylselenopyruvate + L-Methionine

Compounds
* L-Methionine (C00073, C5H11NO2S)
* 4-Methylthio-2-oxobutanoic acid (C01180, C5H8O3S)
* Se-Methyl-L-selenocysteine (C05689, C4H9NO2Se)
* Methylselenopyruvate (C18904, C4H6O3Se)

Substrate-product pairs
* L-Methionine / 4-Methylthio-2-oxobutanoic acid (RC00006)
* Se-Methyl-L-selenocysteine / Methylselenopyruvate (RC00006)

Pathways
* Selenocompound metabolism (map00450)

Enzymes
* (EC 2.6.1.-)

Orthologs
* kynurenine---oxoglutarate transaminase / cysteine-S-conjugate beta-lyase / glutamine---phenylpyruvate transaminase (CCBL, K00816): human KYAT3, KYAT1
